Reaction: H2O + Bz-Ile-Glu-Gly-Arg-p-nitroanilide <-> 4-Nitroaniline + Bz-Ile-Glu-Gly-Arg (SABIO-RK)

Agkistrodon bilineatus: Serine endopeptidases (EC 3.4.21), P33588. Source: Isolation and characterization of a protein C activator from tropical moccasin venom (PMID 2385829).
  Bz-Ile-Glu-Gly-Arg-p-nitroanilide + H2O => Bz-Ile-Glu-Gly-Arg + 4-Nitroaniline; tissue venom
Bos taurus: Serine endopeptidases (EC 3.4.21), PRSS1 (P00760). Source: Characterization of a fibrinogen-clotting enzyme from Trimeresurus stejnegeri venom, and comparative study with other venom proteases (PMID 9604287).
  Bz-Ile-Glu-Gly-Arg-p-nitroanilide + H2O => Bz-Ile-Glu-Gly-Arg + 4-Nitroaniline; rate law Michaelis-Menten; pH 7.8; Km(Bz-Ile-Glu-Gly-Arg-p-nitroanilide) 7.1e-05 M, kcat/Km(Bz-Ile-Glu-Gly-Arg-p-nitroanilide) 7.8e+05 M^-1 s^-1, concentration(Bz-Ile-Glu-Gly-Arg-p-nitroanilide) 2e-06 to 0.004 M, kcat 55.43 s^-1
Bos taurus: Serine endopeptidases (EC 3.4.21), PRSS1 (P00760). Source: Characterization of three fibrinogenolytic enzymes from Chinese green tree viper (Trimeresurus stejnegeri) venom (PMID 9637365).
  H2O + Bz-Ile-Glu-Gly-Arg-p-nitroanilide => 4-Nitroaniline + Bz-Ile-Glu-Gly-Arg; rate law Michaelis-Menten; pH 7.8; concentration(Bz-Ile-Glu-Gly-Arg-p-nitroanilide) 2e-06 to 0.004 M, kcat 55.43 s^-1, kcat/Km(Bz-Ile-Glu-Gly-Arg-p-nitroanilide) 7.8e+05 M^-1 s^-1, Km(Bz-Ile-Glu-Gly-Arg-p-nitroanilide) 7.1e-05 M
Homo sapiens: Serine endopeptidases (EC 3.4.21), CORIN (Q9Y5Q5). Source: Functional analysis of the transmembrane domain and activation cleavage of human corin: design and characterization of a soluble corin (PMID 14559895).
  H2O + Bz-Ile-Glu-Gly-Arg-p-nitroanilide => 4-Nitroaniline + Bz-Ile-Glu-Gly-Arg
Ophiophagus hannah: Serine endopeptidases (EC 3.4.21), A8QL56. Source: Characterization of a fibrinogen-clotting enzyme from Trimeresurus stejnegeri venom, and comparative study with other venom proteases (PMID 9604287).
  Bz-Ile-Glu-Gly-Arg-p-nitroanilide + H2O => Bz-Ile-Glu-Gly-Arg + 4-Nitroaniline; tissue venom; rate law Michaelis-Menten; pH 7.8; concentration(Bz-Ile-Glu-Gly-Arg-p-nitroanilide) 2e-06 to 0.004 M, Km(Bz-Ile-Glu-Gly-Arg-p-nitroanilide) 0.000289 M, kcat 0.3167 s^-1, kcat/Km(Bz-Ile-Glu-Gly-Arg-p-nitroanilide) 1100 M^-1 s^-1